A mathematical model

Compartments: compartment (size 1) NCIT:C94498

Species
- x: initial 200; CL:0000000
- I: initial 0; GO:0098689
- y: initial 800; BTO:0000152
- z: initial 100; CL:0000910

Reactions
1. Uninfected_Cells_Proliferation: (nothing) => x
   modifiers: x, y (lowers the rate)
   rate = compartment * Function_for_Uninfected_Cells_Proliferation(r, x, y, k)
   NCIT:C18081
2. Uninfected_Cells_Infection: x + y => I
   rate = compartment * b * x * y
   NCIT:C3439
3. Length_of_Eclipse_Phase: I => y
   modifiers: x (raises the rate), y
   rate = compartment * Function_for_Length_of_Eclipse_Phase(b, n, tau, x, y)
   GO:0098689
4. Cytotoxicity: y => (nothing)
   rate = compartment * a * y
   NCIT:C27988
5. Immune_Kill: y => (nothing)
   modifier: z (raises the rate)
   rate = compartment * Function_for_Immune_Kill(p, y, z)
   GO:0001906
6. Stimulation: (nothing) => z
   modifiers: y (raises the rate), z
   rate = compartment * Function_for_Stimulation(c, y, z)
   NCIT:C39042
7. Clearance: z => (nothing)
   rate = compartment * d * z
   GO:0008219

Functions
- Function_for_Length_of_Eclipse_Phase(b, n, tau, x, y) = b * exp((-n) * tau) * x * y
- Function_for_Stimulation(c, y, z) = c * y * z
- Function_for_Immune_Kill(p, y, z) = p * y * z
- Function_for_Uninfected_Cells_Proliferation(r, x, y, k) = r * x * (1 - (x + y) / k)

Parameters
r = 0.206; k = 2139; b = 0.000448; tau = 0; a = 1; p = 0.01; c = 0.02; d = 0.5; n = 0.01

This is Wang2019 - A mathematical model of oncolytic virotherapy with time delay (BioModels BIOMD0000000772).

Publication: PMID 31137188
Annotated as: NCIT:C62713

A mathematical model describing oncolytic virotherapy with incorporation the viral lytic cycle and the virus-specific CTL response. The thresholds for viral treatment and virus-specific CTl response are also obtained.